Reaction: D-maltose + glycogen(n-2) = glycogen(n) + H2O
Not balanced or not checked.
Compounds:
- D-maltose (MNXM1106000; chebi:17306), C12H22O11, charge 0, SMILES OC[C@H]1O[C@H](O[C@H]2[C@H](O)[C@@H](O)C(O)O[C@@H]2CO)[C@H](O)[C@@H](O)[C@@H]1O
- glycogen(n-2) (MNXM18183; seedM:cpd16179)
- glycogen(n) (MNXM8680; seedM:cpd16177)
- H2O (WATER; mnx:WATER), H2O, charge 0, SMILES [H]O[H]

The same reaction in each source database:
- ModelSEED: H2O + glycogen(n) = Maltose + glycogen(n-2)

Names: rbs_321

Source identifiers: ModelSEED rxn11107
MetaNetX MNXR136484
